Candidate Homo sapiens genes, from OCR of the figure and alias matching: HNF4A, SIX1, SIX4, GSK3B, HK1, HK2

Caption: Classical/progenitor subtype enhances lipogenic and redox pathway, while basal-like/squamous subtype shows enhanced glycolysis. HNF4α induces the classical/progenitor subtype through inhibiting SIX1, SIX4, and glycolytic enzymes. Loss of HNF4α accelerates a squamous-like metabolic profile (glycolysis) through upregulating HK1 and HK2, and glycogen synthase kinase 3β (GSK-3β).
Paper: The interactive role of inflammatory mediators and metabolic reprogramming in pancreatic cancer. Yuuki Ohara, et al. Trends Cancer. ;8(7):556-569. PMC9233125, F1
Pathway figure: Box 1. Molecular subtypes and metabolic reprogramming in PDAC
